Organism: Macrococcoides caseolyticum (strain JCSC5402) (Macrococcus caseolyticus)

Sub-pathway: protein N(6)-(lipoyl)lysine from octanoyl-[acyl-carrier-protein]
Member: Lipoyl synthase, gene lipA (MCCL_0553), UniProt B9EAJ9, EC 2.8.1.8
  [[Fe-S] cluster scaffold protein carrying a second [4Fe-4S](2+) cluster] + N(6)-octanoyl-L-lysyl-[protein] + 2 oxidized [2Fe-2S]-[ferredoxin] + 2 S-adenosyl-L-methionine + 4 H(+) = [[Fe-S] cluster scaffold protein] + N(6)-[(R)-dihydrolipoyl]-L-lysyl-[protein] + 4 Fe(3+) + 2 hydrogen sulfide + 2 5'-deoxyadenosine + 2 L-methionine + 2 reduced [2Fe-2S]-[ferredoxin] [RHEA:16585]
  Cofactors: [4Fe-4S] cluster
  Location: Cytoplasm
  Evidence for the pathway: by sequence model
Member: Octanoyl-[GcvH]:protein N-octanoyltransferase, gene lipL (MCCL_1832), UniProt B9E8M1, EC 2.3.1.204
  N(6)-octanoyl-L-lysyl-[glycine-cleavage complex H protein] + L-lysyl-[lipoyl-carrier protein] = N(6)-octanoyl-L-lysyl-[lipoyl-carrier protein] + L-lysyl-[glycine-cleavage complex H protein] [RHEA:20213]
  Function: Catalyzes the amidotransfer (transamidation) of the octanoyl moiety from octanoyl-GcvH to the lipoyl domain of the E2 subunit of lipoate-dependent enzymes.
  Evidence for the pathway: by sequence model
Member: Octanoyltransferase LipM, gene lipM (MCCL_1177), UniProt B9E6R6, EC 2.3.1.181
  octanoyl-[ACP] + L-lysyl-[protein] = N(6)-octanoyl-L-lysyl-[protein] + holo-[ACP] + H(+) [RHEA:17665]
  Function: Catalyzes the transfer of endogenously produced octanoic acid from octanoyl-acyl-carrier-protein onto the lipoyl domain of GcvH, an intermediate carrier during protein lipoylation.
  Evidence for the pathway: by sequence model

Pathway: protein lipoylation via endogenous pathway (protein modification) in Macrococcoides caseolyticum (strain JCSC5402) (Macrococcus caseolyticus).
